Malonyl-CoA biosynthesis in Hydrogenobaculum sp. (strain Y04AAS1)

Class: Lipid metabolism

Sub-pathway: malonyl-CoA from acetyl-CoA
Step 1 of 1: Acetyl-coenzyme A carboxylase carboxyl transferase subunit beta, gene accD (HY04AAS1_0829), UniProt B4U8Q5, EC 2.1.3.15
  N(6)-carboxybiotinyl-L-lysyl-[protein] + acetyl-CoA = N(6)-biotinyl-L-lysyl-[protein] + malonyl-CoA [RHEA:54728]
  Cofactors: Zn(2+)
  Location: Cytoplasm
  Evidence for the pathway: by sequence model
